Participants:
- O-butanoyl-(R)-carnitine [O-butanoyl-L-carnitine] (outside): CHEBI:21949; formula C11H21NO4, charge 0; SMILES CCCC(=O)O[C@H](CC(=O)[O-])C[N+](C)(C)C
- chloride (outside): CHEBI:17996; formula Cl, charge -1; SMILES [Cl-]
- 2 x Na(+) [sodium(1+)] (outside): CHEBI:29101; formula Na, charge 1; SMILES [Na+]
- O-butanoyl-(R)-carnitine [O-butanoyl-L-carnitine] (inside): CHEBI:21949; formula C11H21NO4, charge 0; SMILES CCCC(=O)O[C@H](CC(=O)[O-])C[N+](C)(C)C
- chloride (inside): CHEBI:17996; formula Cl, charge -1; SMILES [Cl-]
- 2 x Na(+) [sodium(1+)] (inside): CHEBI:29101; formula Na, charge 1; SMILES [Na+]
Reaction SMILES (left to right): CCCC(=O)O[C@H](CC(=O)[O-])C[N+](C)(C)C.[Cl-].[Na+].[Na+]>>CCCC(=O)O[C@H](CC(=O)[O-])C[N+](C)(C)C.[Cl-].[Na+].[Na+]
Status: approved, transport across a membrane, chemically balanced.

Enzymes curated in Swiss-Prot (2 proteins, 2 organisms):
- Homo sapiens (Human): SLC6A14, Sodium- and chloride-dependent neutral and basic amino acid transporter B(0+) (Q9UN76; curator inference; PMID:17855766)
- Mus musculus (Mouse): Slc6a14, Sodium- and chloride-dependent neutral and basic amino acid transporter B(0+) (Q9JMA9; by similarity)

Literature: PMID:17855766

These participants make up RHEA:72163: O-butanoyl-(R)-carnitine(out) + chloride(out) + 2 Na(+)(out) = O-butanoyl-(R)-carnitine(in) + chloride(in) + 2 Na(+)(in)
